# NLGN3
Type: protein
Organism: Homo sapiens
Identifier: Q9NZ94
Protein name: Neuroligin-3

Targets:
1. NLGN3 up-regulates the activity of NRXN1 by binding. PMID 18923512
2. NLGN3 up-regulates the activity of NRXN1 by binding. PMID 18923512
3. NLGN3 up-regulates the activity of NRXN2 by binding. PMID 18923512
4. NLGN3 up-regulates the activity of NRXN2 by binding. PMID 18923512
5. NLGN3 up-regulates the activity of NRXN3 by binding. PMID 18923512
6. NLGN3 up-regulates the activity of NRXN3 by binding. PMID 18923512
7. NLGN3 up-regulates the activity of DLG4 by relocalization. PMID 18923512